MNXR169730: S-adenosyl-L-methionine:xanthohumol 4-O-methyltransferase

Reaction: S-adenosyl-L-homocysteine + H(+) + 4-O-methylxanthohumol = S-adenosyl-L-methionine + xanthohumol
Mass and charge balanced.
EC numbers: 2.1.1.339 (xanthohumol 4-O-methyltransferase)

The same reaction in each source database:
- KEGG R12264 (S-adenosyl-L-methionine:xanthohumol 4-O-methyltransferase): S-Adenosyl-L-methionine + Xanthohumol <=> S-Adenosyl-L-homocysteine + 4-O-Methylxanthohumol
- MetaCyc RXN-18475: S-adenosyl-L-methionine + xanthohumol => S-adenosyl-L-homocysteine + 4-O-methylxanthohumol + H+
- Rhea 51704: xanthohumol + S-adenosyl-L-methionine = 4-O-methylxanthohumol + S-adenosyl-L-homocysteine + H(+)
- ModelSEED rxn42157: S-Adenosyl-L-methionine + Xanthohumol = S-Adenosyl-homocysteine + H+ + (2E)-1-[2-hydroxy-4,6-dimethoxy-3-(3-methylbut-2-en-1-yl)phenyl]-3-(4-hydroxyphenyl)prop-2-en-1-one
